# Nuclear transition protein 2 (gene Tnp2, UniProt B3LF31, BMDBP02536, locus 25q12-q13)

Organism: Bos taurus
Type: enzyme
General function: Involved in DNA binding
Specific function: Plays a key role in the replacement of histones to protamine in the elongating spermatids of mammals. In condensing spermatids, loaded onto the nucleosomes, where it promotes the recruitment and processing of protamines, which are responsible for histone eviction.

## Associated metabolites
Zinc